Staphyloferrin B biosynthesis, L-serine => staphyloferrin B
KEGG module M00875
Class: Pathway modules > Biosynthesis of other secondary metabolites > Biosynthesis of other bacterial compounds

[Reaction steps]
1. L-Serine => O-Phospho-L-serine. ATP + L-Serine <=> ADP + O-Phospho-L-serine (R12344, EC 2.7.1.225); catalysed by L-serine kinase (ATP) / ParB family transcriptional regulator, heme-responsive regulator (sbnI, K23371).
2. O-Phospho-L-serine => N-[(2S)-2-Amino-2-carboxyethyl]-L-glutamate. O-Phospho-L-serine + L-Glutamate <=> N-[(2S)-2-Amino-2-carboxyethyl]-L-glutamate + Orthophosphate (R11705, EC 2.5.1.140); catalysed by N-(2-amino-2-carboxyethyl)-L-glutamate synthase (sbnA, K21949).
3. N-[(2S)-2-Amino-2-carboxyethyl]-L-glutamate => L-2,3-Diaminopropanoate. N-[(2S)-2-Amino-2-carboxyethyl]-L-glutamate + NAD+ + H2O <=> 2-Oxoglutarate + L-2,3-Diaminopropanoate + NADH + H+ (R11655, EC 1.5.1.51); catalysed by N-[(2S)-2-amino-2-carboxyethyl]-L-glutamate dehydrogenase (sbnB, K21721).
4. L-2,3-Diaminopropanoate + Citrate => 2-[(L-Alanin-3-ylcarbamoyl)methyl]-2-hydroxybutanedioate. ATP + L-2,3-Diaminopropanoate + Citrate <=> AMP + Diphosphate + 2-[(L-Alanin-3-ylcarbamoyl)methyl]-2-hydroxybutanedioate (R12308, EC 6.3.2.54); catalysed by L-2,3-diaminopropanoate---citrate ligase (sbnE, K23372).
5. 2-[(L-Alanin-3-ylcarbamoyl)methyl]-2-hydroxybutanedioate => 2-[(2-Aminoethylcarbamoyl)methyl]-2-hydroxybutanedioate. 2-[(L-Alanin-3-ylcarbamoyl)methyl]-2-hydroxybutanedioate <=> 2-[(2-Aminoethylcarbamoyl)methyl]-2-hydroxybutanedioate + CO2 (R12309, EC 4.1.1.117); catalysed by 2-[(L-alanin-3-ylcarbamoyl)methyl]-2-hydroxybutanedioate decarboxylase (sbnH, K23373).
6. 2-[(2-Aminoethylcarbamoyl)methyl]-2-hydroxybutanedioate => 2-[(L-Alanin-3-ylcarbamoyl)methyl]-3-(2-aminoethylcarbamoyl)-2-hydroxypropanoate. ATP + 2-[(2-Aminoethylcarbamoyl)methyl]-2-hydroxybutanedioate + L-2,3-Diaminopropanoate <=> AMP + Diphosphate + 2-[(L-Alanin-3-ylcarbamoyl)methyl]-3-(2-aminoethylcarbamoyl)-2-hydroxypropanoate (R12311, EC 6.3.2.55); catalysed by 2-[(L-alanin-3-ylcarbamoyl)methyl]-3-(2-aminoethylcarbamoyl)-2-hydroxypropanoate/diaminobutyryl-citryl-ethanolamine synthase (sbnF, acsC, K23374).
7. 2-[(L-Alanin-3-ylcarbamoyl)methyl]-3-(2-aminoethylcarbamoyl)-2-hydroxypropanoate => Staphyloferrin B. ATP + 2-[(L-Alanin-3-ylcarbamoyl)methyl]-3-(2-aminoethylcarbamoyl)-2-hydroxypropanoate + 2-Oxoglutarate <=> AMP + Diphosphate + Staphyloferrin B (R12312, EC 6.3.2.56); catalysed by staphyloferrin B/achromobactin synthase (sbnC, acsA, K23375).

[Required orthologs, block by block]
1. L-serine kinase (ATP) / ParB family transcriptional regulator, heme-responsive regulator (sbnI, K23371)
2. N-(2-amino-2-carboxyethyl)-L-glutamate synthase (sbnA, K21949)
3. N-[(2S)-2-amino-2-carboxyethyl]-L-glutamate dehydrogenase (sbnB, K21721)
4. L-2,3-diaminopropanoate---citrate ligase (sbnE, K23372)
5. 2-[(L-alanin-3-ylcarbamoyl)methyl]-2-hydroxybutanedioate decarboxylase (sbnH, K23373)
6. 2-[(L-alanin-3-ylcarbamoyl)methyl]-3-(2-aminoethylcarbamoyl)-2-hydroxypropanoate/diaminobutyryl-citryl-ethanolamine synthase (sbnF, acsC, K23374)
7. staphyloferrin B/achromobactin synthase (sbnC, acsA, K23375)

[Logical definition]
K23371 K21949 K21721 K23372 K23373 K23374 K23375

[Organisms with the complete set]
* 74 genomes: Bacteria 74
* Including Parageobacillus caldoxylosilyticus, Staphylococcus aureus subsp. aureus N315 (MRSA/VSSA), Staphylococcus aureus subsp. aureus Mu50 (MRSA/VISA), Staphylococcus aureus subsp. aureus Mu3 (MRSA/hetero-VISA), Staphylococcus aureus subsp. aureus JH1 (MRSA/VSSA), Staphylococcus aureus subsp. aureus JH9 (MRSA/VISA)

[Pathways]
* Biosynthesis of various siderophores (map00975)
* Metabolic pathways (map01100)
* Biosynthesis of secondary metabolites (map01110)

[References]
* Kobylarz MJ et al. Synthesis of L-2,3-diaminopropionic acid, a siderophore and antibiotic precursor. Chem Biol 21:379-88 (2014) doi:10.1016/j.chembiol.2013.12.011
